MNXR194161: reaction in the MetaNetX namespace

Reaction: phenguignardate (MNXM1114802) + H2O (WATER) = H(+) (MNXM1) + 2 3-phenylpyruvate (MNXM730221)
Mass and charge balanced.

The same reaction in each source database:
- Rhea 63904: 2 3-phenylpyruvate + 2 ATP + H2O = phenguignardate + 2 AMP + 2 diphosphate + H(+)
